Organism: Listeria welshimeri serovar 6b (strain ATCC 35897 / DSM 20650 / CCUG 15529 / CIP 8149 / NCTC 11857 / SLCC 5334 / V8)

Member: Lipoprotein signal peptidase, gene lspA (lwe1863), UniProt A0AJU9, EC 3.4.23.36
  Release of signal peptides from bacterial membrane prolipoproteins. Hydrolyzes -Xaa-Yaa-Zaa-|-(S,diacylglyceryl)Cys-, in which Xaa is hydrophobic (preferably Leu), and Yaa (Ala or Ser) and Zaa (Gly or Ala) have small, neutral side chains.
  Location: Cell membrane; Multi-pass membrane protein
  Function: This protein specifically catalyzes the removal of signal peptides from prolipoproteins.
  Evidence for the pathway: by sequence model

Pathway: lipoprotein biosynthesis (signal peptide cleavage) (protein modification) in Listeria welshimeri serovar 6b (strain ATCC 35897 / DSM 20650 / CCUG 15529 / CIP 8149 / NCTC 11857 / SLCC 5334 / V8).
